Relations of Homo sapiens MYL9 in Comparative Toxicogenomics Database, through Pathway Commons
Gene-to-gene relations here were derived automatically, often by joining two papers through a shared chemical. They need not mean that one gene acts on the other.

MYL9 has its expression controlled by FGF2 [PMID 37664457]; NOG [PMID 27188386]; TGFB1 [PMID 30165855].
MYL9 has its state changed by CXCL12; F2; PTK2 [PMID 1643115, 18835913]; TNF.
MYL9 is affected by 17beta-estradiol [PMID 30165855]; 2,2',4,4'-Tetrabromodiphenyl ether [PMID 31675489]; 2,4,6-tribromophenol [PMID 31675489]; 2,4-dibromophenyl 2,4,6-tribromophenyl ether [PMID 31675489]; 2-(2-amino-3-methoxyphenyl)chromen-4-one [PMID 18710790]; 3,3',5,5'-tetrabromobisphenol A [PMID 31675489]; Arg-Gly-Asp [PMID 37027338]; Arsenic [PMID 25304211]; Bisphenol B [PMID 34186270]; Delta(9)-tetrahydrocannabinol [PMID 29307655]; Didecyldimethylammonium [PMID 32763356]; Lactic Acid [PMID 30851411]; ML-7 [PMID 7503253, 10942722, 11751986, 12745062, 15284075, 15863634 and 7 more]; N-methyl-N'-nitro-N-nitrosoguanidine [PMID 12634122]; Octicizer [PMID 37027338]; Vitamin E [PMID 19244175]; Y-27632 [PMID 11751986, 15034928, 15284075]; aflatoxin B1 [PMID 30157460]; aristolochic acid A [PMID 33212167]; benzo[a]pyrene [PMID 30157460, 30453624, 32417428]; benzo[e]pyrene [PMID 30157460]; bisphenol A [PMID 31675489, 34186270, 35999755, 37567409]; bisphenol F [PMID 34186270]; butan-1-ol [PMID 29432896]; cadmium dichloride [PMID 26472689].
MYL9 is affected by calcitriol [PMID 21592394]; carbamazepine [PMID 24352538, 25979313]; cyclosporin A [PMID 21632981, 25562108]; decabromodiphenyl ether [PMID 31675489]; dicrotophos [PMID 28302478]; dioxygen [PMID 26516004]; dorsomorphin [PMID 27188386]; entinostat [PMID 27188386]; farnesol [PMID 24587105]; geranylgeraniol [PMID 24587105]; isobutanol [PMID 29432896]; leflunomide [PMID 28988120]; lipopolysaccharide [PMID 15863634]; lysophosphatidic acid [PMID 24587105]; methapyrilene [PMID 30157460]; methylarsonous acid [PMID 23487506]; methylmercury chloride [PMID 34089799]; microcystin-LR [PMID 35905885]; nickel atom [PMID 25583101]; paracetamol [PMID 21420995]; perfluorooctanoic acid [PMID 26879310]; phenylmercury acetate [PMID 26272509, 27188386]; progesterone [PMID 18037150, 18070364]; quercetin [PMID 21632981]; quercitrin [PMID 25193878].
MYL9 is affected by silicon dioxide [PMID 25895662]; silver molecular entity [PMID 29703973]; sodium arsenite [PMID 12727804, 34032870]; temozolomide [PMID 31758290]; testosterone [PMID 21592394]; triadimefon [PMID 26705709]; triclosan [PMID 29596926, 30510588]; tris(2-butoxyethyl) phosphate [PMID 29024780]; urethane [PMID 28818685]; valproic acid [PMID 23179753, 25979313].